Organism: Homo sapiens

Complexes listed under this subunit:
1. NRP2_[this subunit]: NRP2, [this subunit] [CellChatDB, Cellinker]

Subunit: PLXNA3